Text mining of the figure suggests these Homo sapiens genes: CUL4A, SNHG11, CTNNB1, ATG12

Paper: PMC7934455
Pathway figure: lncRNA SNHG11 Promotes Gastric Cancer Progression by Activating the Wnt/Beta-Catenin Pathway and Oncogenic Autophagy
